# Cathine hydrochloride
KEGG drug D07628
Also called: d-Norpseudoephedrine hydrochloride; Antiadipositum X-112 (TN)

[Properties]
Formula: C9H13NO. HCl
Exact mass: 187.0764
Mol weight: 187.66

[Efficacy]
Appetite suppressant

[Class]
Gastrointestinal agent
DG01705  Anoretic
DG01704  Phenethylamine anorexic

[Classification]
Anatomical Therapeutic Chemical (ATC) classification > A ALIMENTARY TRACT AND METABOLISM > A08 ANTIOBESITY PREPARATIONS, EXCL. DIET PRODUCTS > A08A ANTIOBESITY PREPARATIONS, EXCL. DIET PRODUCTS > A08AA Centrally acting antiobesity products > A08AA07 Cathine
Drug groups > Gastrointestinal agent > DG01705  Anoretic > DG01704  Phenethylamine anorexic > DG00106  Cathine

[Comment]
ATC code: A08AA07
Chemical structure group: DG00106

[Cross-references]
CAS: 2153-98-2
PubChem: 51091936
LigandBox: D07628
J-GLOBAL: J300.831B
